MNXR187201: reaction in the MetaNetX namespace

Reaction: acetyl-CoA + N-terminal L-methionyl-L-glutamine residue = CoA
Not balanced or not checked.
Compounds:
- acetyl-CoA (MNXM1104266; chebi:57288), C23H34N7O17P3S, charge -4, SMILES CC(=O)SCCNC(=O)CCNC(=O)[C@H](O)C(C)(C)COP(=O)([O-])OP(=O)([O-])OC[C@H]1O[C@@H](N2C=NC3=C2N=CN=C3N)[C@H](O)[C@@H]1OP(=O)([O-])[O-]
- N-terminal L-methionyl-L-glutamine residue (MNXM163485; chebi:133361), C10H19N3O3S*, charge 1, SMILES [*]C(=O)[C@H](CCC(N)=O)NC(=O)[C@@H]([NH3+])CCSC
- CoA (MNXM727276; chebi:57287), C21H32N7O16P3S, charge -4, SMILES CC(C)(COP(=O)([O-])OP(=O)([O-])OC[C@H]1O[C@@H](N2C=NC3=C2N=CN=C3N)[C@H](O)[C@@H]1OP(=O)([O-])[O-])[C@@H](O)C(=O)NCCC(=O)NCCS

The same reaction in each source database:
- ModelSEED rxn46988: Acetyl-CoA + L-methionyl-L-glutaminyl-Protein = CoA + H+
